Pathway figure: Changes in brain energy metabolism during worker maturation elucidated by pathway analysis of data from brain RNA-seq experiments
Paper: Genomic and transcriptomic analysis of the Asian honeybee Apis cerana provides novel insights into honeybee biology. Qingyun Diao, et al. Sci Rep. 2018;8:822. PMC5770391, F4
Text mining of the figure suggests these Homo sapiens genes: PC, DLAT, CS, FH, ACLY, DLST, OGDH

Caption: Changes in brain energy metabolism during worker maturation elucidated by pathway analysis of data from brain RNA-seq experiments. Gene expression data from nurse, forager and scout brains were mapped to citrate cycle pathways compiled by the Kyoto Encyclopedia of Genes and Genomes. Genes in the tricarboxylic acid pathway (shown) and other energy metabolism pathways were predominantly upregulated in foragers and scouts brains relative to nurses. Solid lines indicate the predicted enzymatic reactions catalyzed by the product of each gene and dotted lines indicate indirect links to other metabolic pathways. ACLY: ATP citrate (pro-S)-lyase; ACO: aconitate hydratase; CS: citrate synthase; DLAT: Dihydrolipoyllysine-residue acetyltransferase;DLD: dihydrolipoamide dehydrogenase;DLST: dihydrolipoamide succinyltransferase; FH: fumarate hydratase; IDH: isocitrate dehydrogenase; MDH: malate dehydrogenase; OGDH: 2-oxoglutarate dehydrogenase E1 component; PC: pyruvate carboxylase; PDH: Pyruvate carboxylase; PEPCK:phosphoenolpyruvate carboxykinase; SDH: succinate dehydrogenase; SUCLA: succinate–CoA ligase(ADP-forming); SUCLG: succinate–CoA ligase (GDP-forming).
